A compound

## Properties
  Formula: C16H13N
  Exact mass: 219.1048
  Mol weight: 219.28

The compound described above: N-Phenyl-2-naphthylamine
KEGG compound C14694
Also called: Neozone; 2-Phenylaminonaphthalene

## Cross-references
  CAS: 135-88-6
  PubChem: 17395693
  ChEBI: 34877
  KNApSAcK: C00039881
  NIKKAJI: J3.627G
